Flame Retardants
Gallus gallus, Comparative Toxicogenomics Database, MeSH D005411

Flame Retardants results in increased expression of mRNA:
- ALAS1, ALDH1A1, AOC1, CRYAB, FGF19, FOXA1, GADD45A, HMOX1, IL16, LSS, MSH2, PDK4, POLB, SLCO1A2, SULT1B1, SULT1E1, TXN, UGT1A9 (PMID 30133003)
- PAG1, SBF1, TENM3 (PMID 18482827)

Flame Retardants results in decreased expression of mRNA:
- APEX1, BATF3, CYP7B1, DIO1, FGA, G6PC, IGF1, LBFABP, LEAP2, MT4, SCD, THRSP (PMID 30133003)
- TTR (PMID 18482827)

Flame Retardants affects the expression of mRNA:
- CYP1A4, CYP3A7 (PMID 30133003)

Effects on cell and tissue processes:
- Flame Retardants results in increased negative regulation of ATP biosynthetic process, in Chick Embryo, Hepatocytes, Cells, Cultured (PMID 30652482)
- Flame Retardants results in increased positive regulation of cell death, in Embryo, Nonmammalian, Hepatocytes, Cells, Cultured (PMID 30133003)
